tripropylene glycol
Homo sapiens, Comparative Toxicogenomics Database, MeSH C578961

Effects on cell and tissue processes:
- [[Polystyrenes results in increased abundance of Microplastics] which affects metabolic process] which results in decreased abundance of tripropylene glycol, in Liver, Epithelial Cells, Cell Line, Transformed (PMID 38065500)
